Relations of Homo sapiens SLC25A1 in Comparative Toxicogenomics Database, through Pathway Commons
This database curates links between chemicals and genes. Its gene-to-gene pairs are inferred by rule, often only because both genes are linked to the same chemical, so the cited papers may not show a direct effect.

SLC25A1 has its expression controlled by INS [PMID 28628672]; SP1 [PMID 18706393].
SLC25A1 has its state changed by ADIPOQ [PMID 19081562, 27156127]; AKR1C3 [PMID 19010312, 20036328, 27156127]; BMP15 [PMID 22366471, 27156127]; BMP2 [PMID 23313114, 27156127]; CES1 [PMID 18499340, 18706393]; CGA [PMID 19501113, 20378682, 22451503, 27156127]; CGB3 [PMID 8263139, 18191855, 19368227, 20130263, 22429990, 22461451 and 2 more]; CGB5 [PMID 8263139, 18191855, 19368227, 20130263, 22429990, 22461451 and 2 more]; CGB8 [PMID 8263139, 18191855, 19368227, 20130263, 22429990, 22461451 and 2 more]; COMT [PMID 15288375, 27156127]; CYP19A1 [PMID 9435150, 16024248, 16030167, 16054388, 16569475, 21259292 and 4 more]; CYP1A1 [PMID 27156127, 31374317]; CYP2C19 [PMID 9714305, 27156127]; ESR1 [PMID 16061840, 27156127]; ESRRA [PMID 20351196, 27156127]; FGF8 [PMID 27156127]; FGF9 [PMID 22798350, 27156127]; FSHB [PMID 8263139, 17028438, 18535249, 19081562, 19501113, 22067323 and 12 more]; GDF9 [PMID 22366471, 27156127]; HSD17B1 [PMID 16054388, 18855374, 27156127]; HSD17B12 [PMID 16166196, 17280614, 17641292, 27156127]; HSD17B2 [PMID 16054388, 27156127]; HSD17B4 [PMID 16054388, 27156127]; HSD17B7 [PMID 16054388, 27156127]; IGF1 [PMID 17656051, 19081562, 21239528, 21315524, 22798350, 23152920 and 2 more].
SLC25A1 has its state changed by IGF2 [PMID 24055520, 27156127]; LHB [PMID 8263139, 19394185, 23433069, 27156127]; NAMPT [PMID 23315983, 27156127]; PRL [PMID 2943108, 12650681, 27156127]; SULT1E1 [PMID 27156127]; TGFB1 [PMID 18635743, 27156127]; TNF [PMID 16030167, 27156127].
SLC25A1 is affected by 17beta-estradiol [PMID 27156127]; 2,2',4,4'-Tetrabromodiphenyl ether [PMID 19095052]; 2-palmitoylglycerol [PMID 37199045]; 3-isobutyl-1-methyl-7H-xanthine [PMID 28628672]; 4,4'-sulfonyldiphenol [PMID 28628672]; 5-aza-2'-deoxycytidine [PMID 18706393]; Bisphenol B [PMID 34186270]; CGP 52608 [PMID 28238834]; FR900359 [PMID 37730182]; N(alpha)-methyl-L-tryptophan [PMID 31054353]; Selenium [PMID 19244175]; Vincristine [PMID 23649840]; Vitamin E [PMID 19244175]; afimoxifene [PMID 16849584]; aflatoxin B1 [PMID 20106945, 27153756]; all-trans-retinoic acid [PMID 16054129]; aristolochic acid A [PMID 33212167]; atrazine [PMID 22378314]; benzo[a]pyrene [PMID 20106945, 22228805, 32234424]; bisphenol A [PMID 21786754, 24988533, 25047013, 29275510, 30903817, 32145629 and 3 more]; bisphenol F [PMID 34186270]; cadmium atom [PMID 35301059]; caffeine [PMID 35688186]; cannabidiol [PMID 34122009]; cisplatin [PMID 27392435, 27594783].
SLC25A1 is affected by copper(II) sulfate [PMID 19549813]; cyclosporin A [PMID 20106945, 21632981, 25562108, 27989131]; dexamethasone [PMID 25047013, 28628672]; doxorubicin [PMID 29803840]; formaldehyde [PMID 23649840]; indometacin [PMID 28628672]; ivermectin [PMID 32959892]; obeticholic acid [PMID 27939613]; paracetamol [PMID 25704631, 33387578]; perfluorooctanoic acid [PMID 26879310]; quercetin [PMID 21632981]; selenomethionine [PMID 17222674]; sulindac sulfide [PMID 16184548]; temozolomide [PMID 31758290]; thapsigargin [PMID 22378314]; thimerosal [PMID 27188386]; trichostatin A [PMID 18706393]; tunicamycin [PMID 22378314]; valproic acid [PMID 29154799]; zidovudine [PMID 24292225].
SLC25A1 is in a complex with ESR1; RORA; SP1.